Sulfur-Carrier-Proteins-ThiI (cpd28205) in ModelSEED biochemistry

formula C3H6NOR2S, charge 1; SMILES *[NH2+][C@@H](CS)C(*)=O

MetaCyc Sulfur-Carrier-Proteins-ThiI

Formed in:
- H+ + Adenylated-ThiS-Proteins + ThiI-S-sulfanylcysteine <=> AMP + Sulfur-Carrier-Proteins-ThiI + Thiocarboxyadenylated-ThiS-Proteins (rxn25838)
- ThiF-Proteins + ThiS-ThiI-disulfides <=> Sulfur-Carrier-Proteins-ThiI + ThiS-ThiF-disulfides (rxn25840)
- ATP + H+ + C15812 + 16S-rRNA-uracil1498 + 2 Reduced-ferredoxins <=> PPi + AMP + 2 Oxidized-ferredoxins + Sulfur-Carrier-Proteins-ThiI + tRNA-4-thiouridine (rxn40986, EC 2.8.1.4)
- C15812 + Adenylated-ThiS-Proteins + 2 Reduced-ferredoxins <=> AMP + 2 Oxidized-ferredoxins + Sulfur-Carrier-Proteins-ThiI + Thiocarboxyadenylated-ThiS-Proteins (rxn43837)
- C15812 + Adenylated-ThiS-Proteins + 2 Reduced-ferredoxins <=> AMP + 2 Oxidized-ferredoxins + Sulfur-Carrier-Proteins-ThiI + a thiocarboxylated-[ThiS sulfur-carrier protein] (rxn57605)
Consumed in:
- L-Cysteine + Sulfur-Carrier-Proteins-ThiI <=> L-Alanine + Sulfurylated-ThiI (rxn38508, EC 2.8.1.7)
- Sulfur-Carrier-Proteins-ThiI <=> L-Cysteine-Desulfurases (rxn43884)
- L-Cysteine + Sulfur-Carrier-Proteins-ThiI <=> L-Alanine + C15812 (rxn45692)